The most relevant molecular pathways and targeted agents in TNBC
The Landscape of Targeted Therapies in TNBC. Elena Vagia, et al. Cancers (Basel). 2020 Apr;12(4):916. PMC7226210, F2

Schematic of the most relevant molecular pathways and targeted agents in TNBC. Tyrosine kinase receptor is activated upon binding of growth factors leading to activation of signaling pathways. PI3K/AKT pathway and inhibitor drugs: Phosphorylated PI3K activate AKT. The activation of AKT triggers downstream protein complexes mTORC activation that initiate gene transcription and promote cell growth. AR pathway is activated in LAR subtype tumors. Platinum drugs act through DNA damaging mechanism. PARP inhibitors induce “synthetic lethality” in BRCA deficient tumors.

Candidate Homo sapiens genes, from OCR of the figure and alias matching: GRB2, IRS1, PTEN, PDK1, TSC2, TSC1, AR, BRCA1
Candidate Mus musculus genes, from OCR of the figure and alias matching: ras, Grb2, Irs1, Mtor, Pten, Pdk1, Tsc2, Tsc1, Ar, Brca1, Pt
